A KEGG ortholog group

The ortholog described above: small nucleolar RNA SNORA63
KEGG ortholog K28334
Symbol: SNORA63

Genes in model organisms:
* Homo sapiens (human): SNORA63C, SNORA63D, SNORA63B, SNORA63E, 124900196, SNORA63
